Flvcr2
Organism: Mus musculus
Protein name: Choline/ethanolamine transporter FLVCR2

Ligands in cell-cell communication lists:
1. Heme: listed by MEBOCOST; metabolite transporter; PMID 20823265